Diagram of folate and one-carbon metabolism in mammalian organisms
Gene-nutrient interactions among determinants of folate and one-carbon metabolism on the risk of non-Hodgkin lymphoma: NCI-SEER Case-Control Study. Unhee Lim, et al. Blood. 2007 Apr 1;109(7):3050-3059. PMC1852210, F1

Diagram of folate and one-carbon metabolism in mammalian organisms. Intracellular one-carbon transfer reactions are essential for nucleotide (thymidylate and purine) synthesis and methylation of numerous compounds, including DNA, RNA, proteins, and phospholipids. These one-carbon transfer reactions are mainly supported by folate, a B vitamin that serves as a one-carbon carrier/donor. This diagram depicts absorption, transport, and metabolism of folate around the intracellular one-carbon metabolism as well as enzymes/proteins and other nutritional factors involved.– Folates in food, mostly polyglutamates, are hydrolyzed to monoglutamates by GGH in the gut and are absorbed across the intestinal mucosa with folic acid from fortified foods and supplements mostly by a saturable pH-dependent process, via reduced folate carrier (encoded by SLC19A1), and by passive diffusion at high concentrations. Once absorbed into the portal circulation, folates are taken up by the liver, where they are metabolized to polyglutamates by FPGS and retained or released into blood or bile as 5-methylTHF. Folate released in bile is reabsorbed in the small intestine. About two thirds of 5-methylTHF, the predominant form of folate in circulation, is bound to low-affinity proteins, mostly albumin: low levels of high-affinity folate binders are also found in blood. Blood 5-methylTHF is transported into the cell by carrier-mediated or receptor-mediated mechanisms. Reduced folate carrier has a higher affinity for reduced folate than oxidized folic acid and accounts for the transport of most folate and methotrexate. Membrane-bound folate receptors, including folate receptor 1 encoded by FOLR1, with high affinity for folic acid are expressed in epithelial tissues, and its expression is elevated in malignant epithelial tumors. The predominant cytoplasmic folate, 5-methylTHF, donates its one-carbon moiety to methylate homocysteine to methionine, yielding THF. THF is a much preferred substrate to FPGS that lengthens the glutamate chain of the monoglutamate folate so folates can be retained in the cell. This polyglutamylation also enables folates to be used by one-carbon metabolizing enzymes that have much higher affinities for polyglutamates than monoglutamates. In deficiency of vitamin B12, which is a coenzyme for methionine synthase (MTR) that converts 5-methylTHF to THF, or with insufficient transcobalamins (TCN1, TCN2) for vitamin B12 absorption, deficiency of functional folate (THF) occurs despite sufficient folate in circulation (“methyl-trap”). MTR loses its activity when its vitamin B12–derived coenzyme, cobalamin, gets oxidized: MTRR reactivates MTR using the methyl supply from SAM. Homocysteine can be remethylated via an alternative mechanism of BHMT using betaine, supplied from dietary choline, in kidney and liver. Methionine, from homocysteine and also supplied from diet, is converted to SAM, a universal donor of one-carbon unit to numerous methylation reactions via MTs in part for DNA methylation. Resulting SAH is hydrolyzed to homocysteine, which then gets remethylated or catabolyzed via the transsulfuration pathway initiated by CBS. The active coenzyme THF obtains one-carbon moiety from amino acid serine via SHMT1 catalysis, yielding 5,10-methyleneTHF, which is an important common substrate to methylation pathway described (remethylation of homocysteine to methionine) via MTHFR or to nucleic acid synthesis pathways via TYMS (uridylate to thymidylate conversion; pyrimidine synthesis) or MTHFD1/FTHFD (purine synthesis). DHF, the remnant of TYMS reaction on THF, is also supplied from folic acid that is reported to be found in blood in higher proportion than usual when a large dose is consumed from fortified foods or supplements. 5,10-MethenylTHF can be interconverted with 5-formylTHF (also known as folinic acid or leucovorin; thought to be the storage form of folate) via SHMT1/MTHFS. Although less understood, mitochondrial one-carbon metabolism is proposed to be in equilibrium with cytoplasmic metabolism and contains glycine cleavage system. AHCY indicates S-adenosylhomocysteine hydrolase; AICART, phosphoribosylaminoimidazolecarboxamide formyltransferase; AMT, aminomethyltransferase; B2, vitamin B2; B6, vitamin B6; B12, vitamin B12; BHMT, betaine-homocysteine methyltransferase; CBS, cystathionine-beta-synthase; CTH, cystathionase; DHF, dihydrofolate; DHFR, dihydrofolate reductase; FPGS, folylpolyglutamate synthase; dTMP, deoxythymidine monophosphate; dUMP, deoxyuridine monophosphate; FOLR, folate receptor; FTHFD, 10-formyltetrahydrofolate dehydrogenase; FTHFS, 10-formyltetrahydrofolate synthase; FTHFSDC1, 10-formyltetrahydrofolate synthetase domain containing 1; GART, glycinamide ribonucleotide formyltransferase; GCPII, glutamate carboxypeptidase II; GCSH, glycine cleavage system protein H; GGH, gamma-glutamylhydrolase; MAT, methionine S-adenosyltransferase; MTs, a group of methyltransferases; MTHFD1, cytoplasmic 5,10-methylenetetrahydrofolate dehydrogenase; MTHFD2, mitochondrial 5,10-methylenetetrahydrofolate dehydrogenase; MTHFR, 5,10-methylenetetrahydrofolate reductase; MTHFS, 5,10-methenyltetrahydrofolate synthetase; MTR, methionine synthase; MTRR, methionine synthase reductase; PLP, pyridoxal 5′-phosphate; SAH, S-adenosylhomocysteine; SAM, S-adenosylmethionine; SHMT1, cytoplasmic serine hydroxymethyltransferase; SHMT2, mitochondrial serine hydroxymethyltransferase; SLC19A1, reduced folate carrier; TCN1, transcobalamin 1; TCN2, transcobalamin 2; THF, tetrahydrofolate; and TYMS, thymidylate synthetase.

Automatic matches of the figure's words to Homo sapiens gene names (unchecked): GGH, FPGS, SLC19A1, TCN1, TCN2, MTHFD1, GART, SHMT1, MTHFS, DHFR, MTHFD2, TYMS, MTR, MTRR, AMT, SHMT2, AHCY, MTHFR, CBS, CTH
